PTPN4: innate immunity interactions
Curated in InnateDB. Organism: Homo sapiens.

CRK interacts with PTPN4 (physical association). coimmunoprecipitation, epithelial cell, embryonic kidney cell line, PMID 21988832; affinity chromatography technology, PMID 21988832